The HQNO-bound Alternative Complex III (HAC3) Family (TC 3.D.14)
============================================================

Transporter Classification Database family. Class 3: Primary Active Transporters; subclass 3.D: Oxidoreduction-driven transporters. 1 transport systems.

3.D.14.1.1  This entry describes the HQNO-bound alternative complex III from the anoxygenic phototrophic bacterium Chloroflexus aurantiacus for which the structure has been determined at 1.9 Å resolution (Xin et al. 2024). A more detailed description is presented in the family description and especially by this reference. There are seven known subunites as follows: Subunits B, C, D, E, F, G, and I. They are to be found in NCBI under the general ID # 8X2J_ followed by the number of the subunit as indicated above. These subunits are: B: 1029 aas and possibly 2 TMSs, 8X2J_B; FeS cluster-containing hydrogenase component-like protein C: 486 aas and probably 10 TMSs, 8X2J_C: Polysulfide reductase, NrfD D: 179 aas and 2 TMSs. E: 205 aas and 1 N-terminal TMS F: 411 aas and 10 TMSs. Subunits C and F are homologous, both with 10 TMSs, although they are distant in sequence. G: 112 aas and 1 TMS I: 37 aas and 1 TMS.
Example: The 7 protein complex of the alternative complex III of Chloroflexus aurantiacus
Substrates: hydron
Proteins: 8X2J_B - B Chain B, Fe-S-cluster-containing hydrogenase components 1-like protein - Chloroflexus aurantiacus J-10-fl - 1 TMS; 8X2J_C - C Chain C, Polysulphide reductase NrfD - Chloroflexus aurantiacus J-10-fl - 10 TMS; 8X2J_D - D Chain D, Quinol:cytochrome c oxidoreductase membrane protein - Chloroflexus aurantiacus J-10-fl - 2 TMS; 8X2J_E - E Chain E, Cytochrome c domain-containing protein - Chloroflexus aurantiacus J-10-fl - 1 TMS; 8X2J_F - F Chain F, Quinol:cytochrome c oxidoreductase quinone-binding subunit 2 - Chloroflexus aurantiacus J-10-fl - 10 TMS; 8X2J_G - G Chain G, Uncharacterized protein - Chloroflexus aurantiacus J-10-fl - 1 TMS; 8X2J_I - I Chain I, unknown - Chloroflexus aurantiacus J-10-fl - 1 TMS